FOXO1 (forkhead box O1)
Signalling relations curated in SPIKE. Organism: Homo sapiens.

- Member of: Foxos (family); FOXO1-CEBPB (complex); FOXO1-CEBPA  (complex)
- Upstream: ATM regulates (effect not stated) FOXO1 by phosphorylation [Matsuoka 2007, PMID 17525332]
- Upstream: MIR183 inhibits (-) FOXO1. Western blot [Myatt 2010, PMID 20028871]
- Upstream: MIR186 inhibits (-) FOXO1. Western blot [Myatt 2010, PMID 20028871]
- Upstream: MIR96 inhibits (-) FOXO1. Western blot [Myatt 2010, PMID 20028871]
- Upstream: MIR27A inhibits (-) FOXO1. Western blot [Myatt 2010, PMID 20028871]
- Upstream: SIRT2 inhibits (-) the regulation of ATG7 by FOXO1 by deacetylation, acting on FOXO1 [Zhao 2010, PMID 20543840]
- Upstream: CDK2 inhibits (-) FOXO1 by phosphorylation [van der Horst 2007, PMID 17522590]
- Upstream: SIRT1 activates (+) FOXO1 by deacetylation [Frescas 2005, PMID 15788402] [Brunet 2004, PMID 14976264]
- Upstream: 14-3-3 inhibits (-) FOXO1 by physical interaction [van der Horst 2007, PMID 17522590]
- Upstream: NR1I2 activates (+) FOXO1 by physical interaction [Russell 2007, PMID 17684529]
- Upstream: SIRT2 activates (+) FOXO1 by deacetylation [Russell 2007, PMID 17684529]
- Upstream: SKP2 inhibits (-) FOXO1 by ubiquitination [Huang 2007, PMID 17646672]
- Upstream: CTNNB1 activates (+) FOXO1 by physical interaction [Tothova 2007, PMID 17254970]
- Upstream: SGK1 inhibits (-) FOXO1 by phosphorylation [Russell 2007, PMID 17684529]
- Upstream: SIRT2 inhibits (-) the regulation of FOXO1 by AKT1 by deacetylation, acting on FOXO1 [Russell 2007, PMID 17684529]
- Upstream: SIRT1 inhibits (-) FOXO1 by deacetylation [Motta 2004, PMID 14980222]
- Upstream: HOXA10 activates (+) the regulation of IGFBP1 by FOXO1 by transcription regulation, acting on FOXO1 [van der Vos 2008, PMID 18391971]
- Upstream: AR inhibits (-) FOXO1 by physical interaction [van der Vos 2008, PMID 18391971]
- Upstream: CEBPB activates (+) the regulation of CDKN2A by SMAD3-FOXOs by dephosphorylation, acting on FOXO1 [van der Vos 2008, PMID 18391971]
- Upstream: PPARA inhibits (-) FOXO1 by transcription regulation [Qu 2007, PMID 16985262] [van der Vos 2008, PMID 18391971]
- Upstream: SMAD3 activates (+) the regulation of CDKN1A by Foxos by transcription regulation, acting on FOXO1 [van der Vos 2008, PMID 18391971]
- Upstream: FOXG1 inhibits (-) the regulation of CDKN1A by Foxos by transcription regulation, acting on FOXO1 [van der Vos 2008, PMID 18391971]
- Upstream: AKT1 inhibits (-) FOXO1 by phosphorylation [De Alvaro 2008, PMID 17962350] [Rescan 2001, PMID 11251083] [Jackson 2000, PMID 11030146] [Davis 1985, PMID 2984676] [Hennessy 2005, PMID 16341064] [Davis 1985, PMID 2987962]
- Downstream: FOXO1 activates (+) CDKN1A by transcription regulation [Seoane 2004, PMID 15084259]
- Downstream: FOXO1 activates (+) Apoptosis [Huang 2011, PMID 21238503] [Valis 2011, PMID 21245099] [Seoane 2004, PMID 15084259]
- Downstream: FOXO1 activates (+) NOXA1 by transcription regulation [Valis 2011, PMID 21245099]
- Downstream: FOXO1 activates (+) ATG7 by physical interaction. cytosolic FOXO1, txn independent, acetylated form binds Atg7 to promote autophagy after disassociation from SIRT2 [Zhao 2010, PMID 20543840]
- Downstream: FOXO1 activates (+) KLF4 by transcription regulation [Yusuf 2008, PMID 18375530]
- Downstream: FOXO1 activates (+) G6PC1 by transcription regulation [Onuma 2006, PMID 16840535] [Barthel 2001, PMID 11467835]
- Downstream: FOXO1 activates (+) NR1I2 by physical interaction [Russell 2007, PMID 17684529]
- Downstream: FOXO1 activates (+) TRIM63 by transcription regulation [Waddell 2008, PMID 18612045]
- Downstream: FOXO1 activates (+) IGFBP1 by transcription regulation [Maiese 2009, PMID 18985696] [van der Vos 2008, PMID 18391971]
- Downstream: FOXO1 inhibits (-) PPARG by transcription regulation [Armoni 2007, PMID 17317207]
- Downstream: FOXO1 activates (+) the regulation of LPL by PPARA, acting on PPARA [van der Vos 2008, PMID 18391971]
- Downstream: FOXO1 inhibits (-) RBPJ-SMRT by physical interaction, acting on NCOR2 [van der Vos 2008, PMID 18391971]
- Downstream: FOXO1 inhibits (-) AR by dephosphorylation [van der Vos 2008, PMID 18391971]
- Downstream: FOXO1 activates (+) the regulation of the regulation of HES1 by NOTCH1 by MAML1-RBPJ by indirect, acting on MAML1. By inhibiting the formation of the comlex between RBPJ and its co-repressor smrt(ncor2) [van der Vos 2008, PMID 18391971]
- Downstream: FOXO1 regulates (effect not stated) CDKN2D by transcription regulation [Katayama 2008, PMID 17873901]
- Downstream: FOXO1 regulates (effect not stated) CDKN2B by transcription regulation [Katayama 2008, PMID 17873901]
- Downstream: FOXO1 regulates (effect not stated) CDKN1B by transcription regulation [Nakamura 2000, PMID 11073996]
- Downstream: FOXO1 activates (+) CAV1 by transcription regulation [Roy 2008, PMID 18444242]
- Downstream: FOXO1 regulates (effect not stated) NOS3 by transcription regulation [Potente 2005, PMID 16100571]
- Downstream: FOXO1 regulates (effect not stated) IL1B by transcription regulation [Su 2009, PMID 19651810]
- Downstream: FOXO1 regulates (effect not stated) IGFBP1 by transcription regulation [Rena 1999, PMID 10358075] [Hall 2000, PMID 10913147] [Guo 1999, PMID 10358076] [Kim 2003, PMID 12493691]
- Downstream: FOXO1 activates (+) EIF4EBP1 by transcription regulation [ 2009, PMID 19676152]
- Downstream: FOXO1 regulates (effect not stated) AGRP by transcription regulation [Kim 2006, PMID 16783365] [Kitamura 2006, PMID 16604086]
- Downstream: FOXO1 regulates (effect not stated) ALPI by transcription regulation [Hatta 2002, PMID 11786925]
- Downstream: FOXO1 regulates (effect not stated) ANGPT2 by transcription regulation [Potente 2005, PMID 16100571]
- Downstream: FOXO1 regulates (effect not stated) TRIM63 by transcription regulation [Waddell 2008, PMID 18612045]
- Downstream: FOXO1 regulates (effect not stated) KLF2 by transcription regulation [Fabre 2008, PMID 18713968]
- Downstream: FOXO1 regulates (effect not stated) TNFSF10 by transcription regulation [Modur 2002, PMID 12351634]
- Downstream: FOXO1 activates (+) ABCB1 by transcription regulation [Han 2008, PMID 18390843]
- Downstream: FOXO1 regulates (effect not stated) PPARG by transcription regulation [Armoni 2006, PMID 16670091]
- Downstream: FOXO1 activates (+) PCK1 by transcription regulation [Sekine 2007, PMID 17627282]
- Downstream: FOXO1 activates (+) PCK2 by transcription regulation [Barthel 2001, PMID 11467835]
- Downstream: FOXO1 regulates (effect not stated) SELL by transcription regulation [Fabre 2008, PMID 18713968]
- Downstream: FOXO1 regulates (effect not stated) SELENOP by transcription regulation [Walter 2008, PMID 17986386]
- Downstream: FOXO1 regulates (effect not stated) PRL by transcription regulation [Christian 2002, PMID 11893744]
- Downstream: FOXO1 activates (+) SCP2 by transcription regulation [Dansen 2004, PMID 14563822]
- Interacts with: YWHAG [PMID 11237865, 11864996]; YWHAZ [PMID 11237865]; FOXG1 (IP) [PMID 18391971]; CREBBP [PMID 10973497]; SMAD3 [PMID 15084259]; SMAD4 [PMID 15084259]; HNF4A [PMID 12519792]; HOXA5 [PMID 12163409]; DYRK1A [PMID 11311120, 12507516]; CEBPB [PMID 11893744]; CSNK1A1 [PMID 11980723]; AKT1 [PMID 10102273]; SRC [PMID 10973497]; TSC2 [PMID 17077083]; AR (IP) [PMID 12482965, 16713569, 17202144]; ESR1 (Y2H) [PMID 11353774, 11435445, 17145710]; CDK2 [PMID 17038621]; COP1 [PMID 18815134]; MST1 [PMID 16751106, 18786403]